# fructose-like PTS system EIIB component
KEGG ortholog K11202
Symbol: fryB
EC: 2.7.1.-

Genes in model organisms:
  Escherichia coli K-12 MG1655: fryB, frwB, frwD
